STARD3 (Homo sapiens): relations recorded in Comparative Toxicogenomics Database

STARD3 is affected by 8-Br-cAMP [PMID 22079614]; aristolochic acid A [PMID 33212167]; benzo[a]pyrene [PMID 27901495]; lead(0) [PMID 31636367]; ozone [PMID 35430440]; sunitinib [PMID 31533062]; urethane [PMID 28818685]; valproic acid [PMID 29154799].